MNXR197261: 5-(methylthio)-2,3-dioxopentyl-phosphate phosphohydrolase (isomerizing)

Reaction: 1,2-dihydroxy-3-keto-5-methylthiopentene (MNXM1369794) + phosphate (MNXM9) = 5-methylsulfanyl-2,3-dioxopentyl phosphate (MNXM162358) + H2O (WATER)
Mass and charge balanced.
Compounds:
- 1,2-dihydroxy-3-keto-5-methylthiopentene (MNXM1369794; seedM:cpd11255), C6H10O3S, charge 0, SMILES CSCCC(=O)C(=O)CO
- phosphate (MNXM9; chebi:43474), HO4P, charge -2, SMILES [H]OP(=O)([O-])[O-]
- 5-methylsulfanyl-2,3-dioxopentyl phosphate (MNXM162358; chebi:58828), C6H9O6PS, charge -2, SMILES CSCCC(=O)C(=O)COP(=O)([O-])[O-]
- H2O (WATER; mnx:WATER), H2O, charge 0, SMILES [H]O[H]
EC numbers: 3.1.3.77 (acireductone synthase)

The same reaction in each source database:
- ModelSEED rxn05107 (5-(methylthio)-2,3-dioxopentyl-phosphate phosphohydrolase (isomerizing); (isomerizing); 5-(Methylthio)-2,3-dioxopentyl-phosphate phosphohydrolase; E-1 enolase-phosphatase; E1; R07395; acireductone synthase): H2O + 2,3-diketo5-methylthio-1-phosphopentane = Phosphate + 1,2-dihydroxy-3-keto-5-methylthiopentene
